MNXR119506: reaction in the MetaNetX namespace

Reaction: 2',2'-dihydroxy-2-oxospirilloxanthin = 2,2'-dioxospirilloxanthin + H2O
Mass and charge balanced.
Compounds:
- 2',2'-dihydroxy-2-oxospirilloxanthin (MNXM147736; chebi:91230), C42H58O5, charge 0, SMILES COC(C)(C)C(=O)/C=C/C(C)=C/C=C/C(C)=C/C=C/C(C)=C/C=C/C=C(C)/C=C/C=C(C)/C=C/C=C(C)/C=C/C(O)(O)C(C)(C)OC
- 2,2'-dioxospirilloxanthin (MNXM8037; chebi:64793), C42H56O4, charge 0, SMILES COC(C)(C)C(=O)/C=C/C(C)=C/C=C/C(C)=C/C=C/C(C)=C/C=C/C=C(C)/C=C/C=C(C)/C=C/C=C(C)/C=C/C(=O)C(C)(C)OC
- H2O (WATER; mnx:WATER), H2O, charge 0, SMILES [H]O[H]

The same reaction in each source database:
- MetaCyc RXN-15631: 2',2'-dihydroxy-2-oxospirilloxanthin => 2,2'-dioxospirilloxanthin + H2O
- Rhea 49360: 2',2'-dihydroxy-2-oxospirilloxanthin = 2,2'-dioxospirilloxanthin + H2O
- ModelSEED rxn42572: 2',2'-dihydroxy-2-ketospirilloxanthin = H2O + 2,2'-Diketospirilloxanthin
